EC 1.14.14.159: dolabradiene monooxygenase

Other names: CYP71Z16
Class: Oxidoreductases (EC 1.-.-.-) > Acting on paired donors, with incorporation or reduction of molecular oxygen. The oxygen incorporated need not be derived from O2 (EC 1.14.-.-) > With reduced flavin or flavoprotein as one donor, and incorporation of one atom of oxygen (EC 1.14.14.-)
Reaction catalysed:
- dolabradiene + reduced [NADPH--hemoprotein reductase] + O2 = 15,16-epoxydolabrene + oxidized [NADPH--hemoprotein reductase] + H2O + H(+)
- 15,16-epoxydolabrene + reduced [NADPH--hemoprotein reductase] + O2 = 3beta-hydroxy-15,16-epoxydolabrene + oxidized [NADPH--hemoprotein reductase] + H2O + H(+)
Rhea reactions: dolabradiene + reduced [NADPH--hemoprotein reductase] + O2 = 15,16-epoxydolabrene + oxidized [NADPH--hemoprotein reductase] + H2O + H(+) (RHEA:57516); 15,16-epoxydolabrene + reduced [NADPH--hemoprotein reductase] + O2 = 3beta-hydroxy-15,16-epoxydolabrene + oxidized [NADPH--hemoprotein reductase] + H2O + H(+) (RHEA:57520)
Comments:
- A cytochrome P450 (heme thiolate) enzyme characterized from maize.
- The enzyme catalyzes the epoxidation of dolabradiene at C-16, followed by hydroxylation at C-3.
Cofactors recorded on its proteins: heme (1)

Swiss-Prot proteins (1 in 1 organisms):
- Zea mays (Maize): CYP71Z16 (A0A1D6GQ67)
